Lipid IV(A) biosynthesis in Salmonella typhimurium (strain LT2 / SGSC1412 / ATCC 700720)

Class: Glycolipid biosynthesis

Sub-pathway: lipid IV(A) from (3R)-3-hydroxytetradecanoyl-[acyl-carrier-protein] and UDP-N-acetyl-alpha-D-glucosamine
Step 1 of 6: Acyl-[acyl-carrier-protein]--UDP-N-acetylglucosamine O-acyltransferase, gene lpxA (STM0228), UniProt P32200, EC 2.3.1.129
  a (3R)-hydroxyacyl-[ACP] + UDP-N-acetyl-alpha-D-glucosamine = a UDP-3-O-[(3R)-3-hydroxyacyl]-N-acetyl-alpha-D-glucosamine + holo-[ACP] [RHEA:67812]
  Location: Cytoplasm
  Function: Involved in the biosynthesis of lipid A, a phosphorylated glycolipid that anchors the lipopolysaccharide to the outer membrane of the cell.
  Evidence for the pathway: by sequence model
Step 2 of 6: UDP-3-O-acyl-N-acetylglucosamine deacetylase, gene lpxC (STM0134), UniProt Q8ZRT9, EC 3.5.1.108
  a UDP-3-O-[(3R)-3-hydroxyacyl]-N-acetyl-alpha-D-glucosamine + H2O = a UDP-3-O-[(3R)-3-hydroxyacyl]-alpha-D-glucosamine + acetate [RHEA:67816]
  Cofactors: Zn(2+)
  Function: Catalyzes the hydrolysis of UDP-3-O-myristoyl-N-acetylglucosamine to form UDP-3-O-myristoylglucosamine and acetate, the committed step in lipid A biosynthesis.
  Evidence for the pathway: by sequence model
Step 3 of 6: UDP-3-O-(3-hydroxymyristoyl)glucosamine N-acyltransferase, gene lpxD (STM0226), UniProt P0A1X4, EC 2.3.1.191
  a UDP-3-O-[(3R)-3-hydroxyacyl]-alpha-D-glucosamine + a (3R)-hydroxyacyl-[ACP] = a UDP-2-N,3-O-bis[(3R)-3-hydroxyacyl]-alpha-D-glucosamine + holo-[ACP] + H(+) [RHEA:53836]
  UDP-3-O-[(3R)-3-hydroxytetradecanoyl]-alpha-D-glucosamine + (3R)-hydroxytetradecanoyl-[ACP] = UDP-2-N,3-O-bis[(3R)-3-hydroxytetradecanoyl]-alpha-D-glucosamine + holo-[ACP] + H(+) [RHEA:17817]
  Evidence for the pathway: by sequence model
Step 4 of 6: UDP-2,3-diacylglucosamine hydrolase, gene lpxH (STM0535), UniProt Q8ZR69, EC 3.6.1.54
  UDP-2-N,3-O-bis[(3R)-3-hydroxytetradecanoyl]-alpha-D-glucosamine + H2O = 2-N,3-O-bis[(3R)-3-hydroxytetradecanoyl]-alpha-D-glucosaminyl 1-phosphate + UMP + 2 H(+) [RHEA:25213]
  Cofactors: Mn(2+)
  Location: Cell inner membrane; Peripheral membrane protein; Cytoplasmic side
  Evidence for the pathway: by sequence model
Step 5 of 6: Lipid-A-disaccharide synthase, gene lpxB (STM0229), UniProt Q8ZRN9, EC 2.4.1.182
  2-N,3-O-bis[(3R)-3-hydroxytetradecanoyl]-alpha-D-glucosaminyl 1-phosphate + UDP-2-N,3-O-bis[(3R)-3-hydroxytetradecanoyl]-alpha-D-glucosamine = lipid A disaccharide (E. coli) + UDP + H(+) [RHEA:22668]
  a lipid X + a UDP-2-N,3-O-bis[(3R)-3-hydroxyacyl]-alpha-D-glucosamine = a lipid A disaccharide + UDP + H(+) [RHEA:67828]
  Function: Condensation of UDP-2,3-diacylglucosamine and 2,3-diacylglucosamine-1-phosphate to form lipid A disaccharide, a precursor of lipid A, a phosphorylated glycolipid that anchors the lipopolysaccharide to the outer membrane of the cell.
  Evidence for the pathway: by sequence model
Step 6 of 6: Tetraacyldisaccharide 4'-kinase, gene lpxK (STM0985), UniProt Q8ZQC2, EC 2.7.1.130
  a lipid A disaccharide + ATP = a lipid IVA + ADP + H(+) [RHEA:67840]
  Evidence for the pathway: by sequence model
